Enzyme: glutamine---pyruvate transaminase
EC 2.6.1.15
Class: Transferases > Transferring nitrogenous groups > Transaminases
Systematic name: L-glutamine:pyruvate aminotransferase
Also called: glutaminase II; L-glutamine transaminase L; glutamine-oxo-acid transaminase

Reaction
  L-glutamine + pyruvate = 2-oxoglutaramate + L-alanine

Reactions in KEGG
  L-Glutamine + Pyruvate <=> 2-Oxoglutaramate + L-Alanine (R00576)

Substrates
  L-glutamine; pyruvate

Products
  2-oxoglutaramate; L-alanine

Pathways
  Alanine, aspartate and glutamate metabolism (map00250)
  Metabolic pathways (map01100)

Comment
  A pyridoxal-phosphate protein. L-Methionine can act as donor; glyoxylate can act as acceptor.

History
  EC 2.6.1.15 created 1961

References
  Cooper JL and Meister A. Isolation and properties of highly purified glutamine transaminase. Biochemistry 11:661-71 (1972) PMID:5059882
  MEISTER A. Studies on the mechanism and specificity of the glutamine-alpha-keto acid transamination-deamidation reaction. J Biol Chem 210:17-35 (1954) PMID:13201566
